MNXR165004: reaction in the MetaNetX namespace

Reaction: 2-deoxy-D-ribonic acid (MNXM1371582) = 2-deoxy-ribono-1,5-lactone (MNXM819463) + H2O (WATER)
Mass and charge balanced.
Compounds:
- 2-deoxy-D-ribonic acid (MNXM1371582; chebi:86350), C5H10O5, charge 0, SMILES O=C(O)C[C@H](O)[C@H](O)CO
- 2-deoxy-ribono-1,5-lactone (MNXM819463; metacycM:CPD-22288), C5H8O4, charge 0, SMILES O=C1C[C@H](O)[C@H](O)CO1
- H2O (WATER; mnx:WATER), H2O, charge 0, SMILES [H]O[H]
EC numbers: 3.1.1

The same reaction in each source database:
- MetaCyc RXN-20662: 2-deoxy-ribono-1,5-lactone + H2O => 2-deoxy-D-ribonate + H+
